Pathway: glycerophospholipid metabolism
Organism: Paracidovorax citrulli (strain AAC00-1) (Acidovorax citrulli)

Class: Membrane lipid metabolism

Member: Glycerol-3-phosphate dehydrogenase [NAD(P)+], gene gpsA (Aave_3854), UniProt A1TTW1, EC 1.1.1.94
  dihydroxyacetone phosphate + NADH + H(+) => sn-glycerol 3-phosphate + NAD(+) [RHEA:11092]
  dihydroxyacetone phosphate + NADPH + H(+) => sn-glycerol 3-phosphate + NADP(+) [RHEA:11096]
  Location: Cytoplasm
  Evidence for the pathway: by sequence model
